A compound

[Properties]
* Formula: C10H15NO
* Exact mass: 165.1154
* Mol weight: 165.23

[Reactions]
* N-Methyltyramine + S-Adenosyl-L-methionine <=> this compound + S-Adenosyl-L-homocysteine (R03943, EC 2.1.1.-)

[Pathways]
* Isoquinoline alkaloid biosynthesis (map00950)
* Metabolic pathways (map01100)
* Biosynthesis of secondary metabolites (map01110)

[Classification]
* Phytochemical compounds > Alkaloids > Alkaloids derived from tyrosine > Tyramine derivatives

This compound is Hordenine.
KEGG compound C06199
Also called: 4-[2-(Dimethylamino)ethyl]phenol

[Cross-references]
* CAS: 539-15-1
* PubChem: 8449
* ChEBI: 5764
* KNApSAcK: C00001417
* J-GLOBAL: J6.381I
